MNXR170794: reaction in the MetaNetX namespace

Reaction: apo-[corrinoid adenosyltransferase] + triphosphate + adenosylcob(III)yrinate a,c-diamide = cob(I)yrinate a,c diamide-[corrinoid adenosyltransferase] + ATP
Not balanced or not checked.
Compounds:
- apo-[corrinoid adenosyltransferase] (MNXM1090955; rheaG:14743)
- triphosphate (MNXM332; chebi:18036), O10P3, charge -5, SMILES O=P([O-])([O-])OP(=O)([O-])OP(=O)([O-])[O-]
- adenosylcob(III)yrinate a,c-diamide (MNXM735498; chebi:58503), C55H68CoN11O15, charge -4, SMILES C/C1=C2/N([Co+]C[C@H]3O[C@@H](N4C=NC5=C4N=CN=C5N)[C@H](O)[C@@H]3O)[C@H]([C@H](CC(=O)[O-])[C@@]2(C)CCC(=O)[O-])[C@]2(C)N=C(/C(C)=C3\N=C(/C=C4\N=C1[C@@H](CCC(=O)[O-])C4(C)C)[C@@H](CCC(=O)[O-])[C@]3(C)CC(N)=O)[C@@H](CCC(=O)[O-])[C@]2(C)CC(N)=O
- cob(I)yrinate a,c diamide-[corrinoid adenosyltransferase] (MNXM1090958; rheaG:14746)
- ATP (MNXM3; chebi:30616), C10H12N5O13P3, charge -4, SMILES NC1=NC=NC2=C1N=CN2[C@@H]1O[C@H](COP(=O)([O-])OP(=O)([O-])OP(=O)([O-])[O-])[C@@H](O)[C@H]1O

The same reaction in each source database:
- Rhea 56808: cob(I)yrinate a,c diamide-[corrinoid adenosyltransferase] + ATP = adenosylcob(III)yrinate a,c-diamide + apo-[corrinoid adenosyltransferase] + triphosphate
